Reactions of a pathway with the enzymes measured for them
1. NADP+ + L-Gulono-1,4-lactone <-> H+ + NADPH + D-Glucurono-3,6-lactone
   alcohol dehydrogenase (NADP+) (EC 1.1.1.2): Gallus gallus
   aldehyde reductase (EC 1.1.1.21): Oryctolagus cuniculus AKR1B1 (P15122)
2. H2O + L-Gulono-1,4-lactone <-> L-Gulonate
   gluconolactonase (EC 3.1.1.17): Rattus norvegicus
   cofactors: Mn2+
3. O2 + L-Gulono-1,4-lactone <-> H2O2 + L-xylo-Hexulonolactone
4. L-Ribulose 5-phosphate <-> D-Xylulose 5-phosphate
   L-ribulose-5-phosphate 4-epimerase (EC 5.1.3.4): Escherichia coli araD (P08203)
   cofactors: Co2+; Mg2+; Mn2+; Zn2+
5. L-Ribulose 5-phosphate <-> L-Xylulose 5-phosphate
6. 2 NAD+ + H2O + UDPglucose <-> 2 NADH + H+ + UDPglucuronate
   UDP-glucose 6-dehydrogenase (EC 1.1.1.22): Arabidopsis thaliana UGD4 (Q9FM01), UGD3 (Q9LF33), UGD2 (Q9LIA8); Escherichia coli ugd (P76373); Homo sapiens UGDH (O60701); Lilium longiflorum; Phaseolus vulgaris; Streptococcus pyogenes hasB (P0C0F4); Zea mays
   inhibitors (-): UDPgalacturonate; UDPxylose
7. 2 Ferricytochrome c + L-Galactono-1,4-lactone <-> L-Ascorbate + 2 Ferrocytochrome c
   L-galactonolactone dehydrogenase (EC 1.3.2.3): Solanum tuberosum
8. GDPmannose <-> GDP-L-galactose
9. 2 Reduced glutathione + L-Dehydroascorbate <-> L-Ascorbate + Oxidized glutathione
10. 2 Reduced glutathione + Dehydroascorbate <-> L-Ascorbate + Oxidized glutathione
   glutathione dehydrogenase (ascorbate) (EC 1.8.5.1): Arabidopsis thaliana; Caenorhabditis elegans gsto-1 (P34345); Spinacia oleracea Q9T2H6; Sus scrofa
11. O2 + myo-Inositol <-> H2O + D-Glucuronate
   inositol oxygenase (EC 1.13.99.1): Homo sapiens MIOX (Q9UGB7); Mus musculus Miox (Q9QXN5); Rattus norvegicus Miox (Q9QXN4); Sus scrofa MIOX (Q8WN98)
12. Pyruvate + Glycolate <-> H2O + (4S)-5-Hydroxy-2,4-dioxopentanoate
13. H2O + beta-D-Glucuronide <-> Alcohol + D-Glucuronate
14. NAD+ + D-Arabinose <-> NADH + H+ + D-Arabinono-1,4-lactone
   D-threo-aldose 1-dehydrogenase (EC 1.1.1.122): Sus scrofa
   D-arabinose 1-dehydrogenase (EC 1.1.1.116): Saccharomyces cerevisiae ARA2 (Q04212)
   pyridoxal 4-dehydrogenase (EC 1.1.1.107): Microbacterium luteolum pld1 (Q76KC2)
15. NADP+ + D-Arabinose <-> H+ + NADPH + D-Arabinono-1,4-lactone
   D-xylose 1-dehydrogenase (NADP+) (EC 1.1.1.179): Sus scrofa DHDH (Q9TV69); Trichoderma reesei
   trans-1,2-dihydrobenzene-1,2-diol dehydrogenase (EC 1.3.1.20): Canis familiaris DHDH (Q9TV68); Macaca fuscata DHDH (Q7JK39); Oryctolagus cuniculus DHDH (Q9TV70); Sus scrofa DHDH (Q9TV69)
16. D-Galacturonate <-> H2O + D-Galacturonolactone
17. H+ + NADPH + D-Galacturonate <-> NADP+ + L-Galactonate
   alcohol dehydrogenase (NADP+) (EC 1.1.1.2): Gallus gallus
   aldehyde reductase (EC 1.1.1.21): Oryctolagus cuniculus AKR1B1 (P15122)
   D-galacturonate reductase (EC 1.1.1.365): Trichoderma reesei gar1 (Q3ZFI7)
18. NAD+ + 3-Dehydro-L-gulonate <-> NADH + H+ + (4R,5S)-4,5,6-Trihydroxy-2,3-dioxohexanoate
19. NADP+ + 3-Dehydro-L-gulonate <-> H+ + NADPH + (4R,5S)-4,5,6-Trihydroxy-2,3-dioxohexanoate
20. ATP + 3-Dehydro-L-gulonate <-> ADP + 3-Dehydro-L-gulonate 6-phosphate
21. Monodehydroascorbate + Acceptor <-> Reduced acceptor + L-Dehydroascorbate
22. L-Galactono-1,4-lactone + Acceptor <-> Reduced acceptor + D-Galacturonolactone
23. D-Galactarate <-> H2O + 5-Dehydro-4-deoxy-D-glucarate
   galactarate dehydratase (EC 4.2.1.42): Escherichia coli garD (P39829)
24. 2 NAD+ + H2O + UDP-D-glucose <-> 2 NADH + H+ + UDPglucuronate
   UDP-glucose 6-dehydrogenase (EC 1.1.1.22): Saccharum hybrid
   inhibitors (-): UDPxylose
25. GDP-D-mannose <-> GDP-L-galactose
   GDP-mannose 3,5-epimerase (EC 5.1.3.18): Arabidopsis thaliana At5g28840 (Q93VR3); Oryza sativa GME-1 (A3C4S4)
   activators (+): NAD+
   inhibitors (-): GDP-L-fucose
26. NAD+ + L-Galactose <-> NADH + H+ + L-Galactono-1,4-lactone
   D-threo-aldose 1-dehydrogenase (EC 1.1.1.122): Sus scrofa
27. NADP+ + Gulonate <-> H+ + NADPH + Glucuronate
   aldehyde reductase (EC 1.1.1.21): Homo sapiens AKR1B10 (O60218), AKR1B1 (P15121)
28. GDP + L-Galactose 1-phosphate <-> Phosphate + GDP-L-galactose
   GDP-L-galactose phosphorylase (EC 2.7.7.69): Actinidia chinensis; Arabidopsis thaliana VTC2 (Q8RWE8), VTC5 (Q9FLP9); Brassica rapa; Pisum sativum
29. H2O + D-Glucurono-3,6-lactone <-> D-Glucuronate
   uronolactonase (EC 3.1.1.19): Rattus norvegicus
   activators (+): Mg2+
30. NAD+ + 2 H2O + D-Glucurono-3,6-lactone <-> NADH + H+ + D-Glucarate
31. NADP+ + L-Gulonate <-> H+ + NADPH + D-Glucuronate
   alcohol dehydrogenase (NADP+) (EC 1.1.1.2): Gallus gallus; Homo sapiens AKR1A1 (P14550); Mus musculus; Sus scrofa AKR1A1 (P50578)
   aldehyde reductase (EC 1.1.1.21): Bos taurus; Homo sapiens AKR1B1 (P15121); Oryctolagus cuniculus AKR1B1 (P15122); Sus scrofa AKR1B1 (P80276)
   With NAD(+) or NADP(+) as acceptor (EC 1.1.1): Mus musculus
   glucuronate reductase (EC 1.1.1.19): Homo sapiens
   D-galacturonate reductase (EC 1.1.1.365): Trichoderma reesei gar1 (Q3ZFI7)
   inhibitors (-): p-Hydroxymercuribenzoate
32. UDPglucuronate <-> UDP-D-galacturonate
   UDP-glucuronate 4-epimerase (EC 5.1.3.6): Anabaena flos-aquae; Arabidopsis thaliana GAE4 (O22141), GAE1 (Q9M0B6)
   inhibitors (-): AMP; NAD+; NADP+; UDPglucose; UDPxylose; UMP
33. L-Ascorbate + H2O2 <-> 2 H2O + Dehydroascorbate
   peroxidase (EC 1.11.1.7): Euphorbia characias Q6PQF2
   L-ascorbate peroxidase (EC 1.11.1.11): Pisum sativum APX1 (P48534)
   inhibitors (-): Ca2+
34. O2 + 2 L-Ascorbate <-> 2 H2O + 2 Dehydroascorbate
   L-ascorbate oxidase (EC 1.10.3.3): Acremonium sp.
   cofactors: Cu2+
35. O2 + 2 L-Ascorbate <-> 2 H2O + 2 L-Dehydroascorbate
36. NAD+ + 2 L-Ascorbate <-> NADH + H+ + 2 Monodehydroascorbate
   monodehydroascorbate reductase (NADH) (EC 1.6.5.4): Arabidopsis thaliana MDAR5 (P92947)
37. L-Ascorbate + H2O2 <-> 2 H2O + L-Dehydroascorbate
   L-ascorbate peroxidase (EC 1.11.1.11): Lactuca sativa; Oryza sativa APX1 (Q10N21), APX2 (Q9FE01); Spinacia oleracea
38. L-Ascorbate <-> H+ + Monodehydroascorbate
39. O2 + L-Ascorbate <-> Oxalate + Threonate
40. L-Ascorbate <-> L-xylo-Hexulonolactone
41. H2O + O2 + L-Ascorbate <-> Oxalate + Threonate
42. ATP + D-Glucuronate <-> ADP + 1-Phospho-alpha-D-glucuronate
43. ATP + D-Glucuronate <-> ADP + D-Glucuronate 1-phosphate
   glucuronokinase (EC 2.7.1.43): Arabidopsis thaliana GLCAK1 (Q93ZC9)
   cofactors: Mg2+
44. H2O + D-Arabinono-1,4-lactone <-> D-Arabinonate
45. H2O + (4R,5S)-4,5,6-Trihydroxy-2,3-dioxohexanoate <-> CO2 + L-Xylonate
46. H2O + (4R,5S)-4,5,6-Trihydroxy-2,3-dioxohexanoate <-> CO2 + L-Lyxonate
47. H+ + 3-Dehydro-L-gulonate 6-phosphate <-> CO2 + L-Xylulose 5-phosphate
   3-dehydro-L-gulonate-6-phosphate decarboxylase (EC 4.1.1.85): Escherichia coli ulaD (P39304)
48. H2O + L-Dehydroascorbate <-> 2,3-Dioxo-L-gulonate
49. H2O + L-Dehydroascorbate <-> (4R,5S)-4,5,6-Trihydroxy-2,3-dioxohexanoate
50. 5-Dehydro-4-deoxy-D-glucarate <-> H2O + CO2 + 2,5-Dioxopentanoate
   5-dehydro-4-deoxyglucarate dehydratase (EC 4.2.1.41): Acinetobacter baylyi ACIAD0130 (Q6FFQ1)
51. 5-Dehydro-4-deoxy-D-glucarate <-> Pyruvate + 2-Hydroxy-3-oxopropanoate
   2-dehydro-3-deoxyglucarate aldolase (EC 4.1.2.20): Escherichia coli garL (P23522)
   cofactors: Mg2+
52. O2 + L-Galactono-1,4-lactone <-> L-Ascorbate + H2O2
53. H2O + L-Galactono-1,4-lactone <-> L-Galactonate
   gluconolactonase (EC 3.1.1.17): Rattus norvegicus
54. D-Glucarate <-> H2O + 5-Dehydro-4-deoxy-D-glucarate
   glucarate dehydratase (EC 4.2.1.40): Acinetobacter baylyi gudD (Q6FFQ2); Escherichia coli gudD (P0AES2), gudX (Q46915); Pseudomonas putida gudD (P42206)
   cofactors: Mg2+
55. Diphosphate + UDP-D-galacturonate <-> UTP + D-Galacturonate 1-phosphate
56. 2 Monodehydroascorbate <-> L-Ascorbate + L-Dehydroascorbate
57. NAD+ + Threonate <-> NADH + H+ + 3-Dehydro-L-threonate
   L-gulonate 3-dehydrogenase (EC 1.1.1.45): Homo sapiens CRYL1 (Q9Y2S2); Oryctolagus cuniculus CRYL1 (P14755)
58. UTP + 1-Phospho-alpha-D-glucuronate <-> Diphosphate + UDPglucuronate
59. UTP + D-Glucuronate 1-phosphate <-> Diphosphate + UDPglucuronate
   UTP-monosaccharide-1-phosphate uridylyltransferase (EC 2.7.7.64): Pisum sativum USP (Q5W915)
   glucuronate-1-phosphate uridylyltransferase (EC 2.7.7.44): Hordeum vulgare
60. D-Arabinonate <-> H2O + 2-Dehydro-3-deoxy-D-arabinonate
   L-fuconate dehydratase (EC 4.2.1.68): Xanthomonas campestris XCC4069 (Q8P3K2)
61. D-Arabinonate <-> H2O + 2-Dehydro-3-deoxy-D-xylonate
62. H2O + NADP+ + 2,5-Dioxopentanoate <-> H+ + NADPH + 2-Oxoglutarate
   2,5-dioxovalerate dehydrogenase (EC 1.2.1.26): Acinetobacter baylyi ACIAD0131 (Q6FFQ0); Azospirillum brasilense LhpG (Q08IB7), Q08IC0, araE (Q1JUP4); Pseudomonas putida PP_3602 (Q88GW5)
   aldehyde dehydrogenase (NAD+) (EC 1.2.1.3): Bacillus subtilis gucD (P42236)
63. Pyruvate + 2-Hydroxy-3-oxopropanoate <-> 2-Dehydro-3-deoxy-D-glucarate
64. NAD+ + 2-Dehydro-3-deoxy-D-arabinonate <-> NADH + H+ + (4S)-5-Hydroxy-2,4-dioxopentanoate
65. NAD+ + L-Arabinose <-> NADH + H+ + L-Arabinose
66. NAD+ + L-Arabinose <-> NADH + H+ + L-Arabinono-1,4-lactone
   L-arabinose 1-dehydrogenase [NAD(P)+] (EC 1.1.1.376): Azospirillum brasilense araA (Q53TZ2)
   D-xylose 1-dehydrogenase (EC 1.1.1.175): Caulobacter vibrioides xylB (B8H1Z0)
67. 2-Dehydro-3-deoxy-L-arabinonate <-> H2O + 2,5-Dioxopentanoate
68. L-Arabinonate <-> H2O + 2-Dehydro-3-deoxy-L-arabinonate
69. H2O + L-Arabinose <-> L-Arabinonate
70. H2O + L-Arabinono-1,4-lactone <-> L-Arabinonate
   L-arabinonolactonase (EC 3.1.1.15): Halobacterium volcanii xacC (D4GP31)
   cofactors: Mg2+
71. 2-Dehydro-3-deoxy-L-arabinonate <-> Pyruvate + Glycolaldehyde

Pathway: Ascorbate and aldarate metabolism (SABIO-RK).
Class: Carbohydrate Metabolism